Organism: Chromohalobacter israelensis (strain ATCC BAA-138 / DSM 3043 / CIP 106854 / NCIMB 13768 / 1H11) (Chromohalobacter salexigens)

Sub-pathway: sn-glycerol 3-phosphate from glycerol
Step 1 of 1: Glycerol kinase, gene glpK (Csal_2104), UniProt Q1QVQ3, EC 2.7.1.30
  glycerol + ATP = sn-glycerol 3-phosphate + ADP + H(+) [RHEA:21644]
  Regulation: Inhibited by fructose 1,6-bisphosphate (FBP).
  Function: Key enzyme in the regulation of glycerol uptake and metabolism. Catalyzes the phosphorylation of glycerol to yield sn-glycerol 3-phosphate.
  Evidence for the pathway: by sequence model

Pathway: glycerol degradation via glycerol kinase pathway (polyol metabolism) in Chromohalobacter israelensis (strain ATCC BAA-138 / DSM 3043 / CIP 106854 / NCIMB 13768 / 1H11) (Chromohalobacter salexigens).
